cis-3,4-Phenanthrenedihydrodiol-4-carboxylate (cpd19522) in ModelSEED biochemistry

formula C15H11O4, charge -1, mass 256.0; SMILES O=C([O-])[C@]1(O)c2c(ccc3ccccc23)C=C[C@H]1O; InChIKey WBAZPUVNIAXCFM-IUODEOHRSA-M

KEGG C18256

Formed in:
- NADH + O2 + H+ + Phenanthrene-4-carboxylate => NAD + cis-3,4-Phenanthrenedihydrodiol-4-carboxylate (rxn16027, EC 1.14.12.-)
Consumed in:
- cis-3,4-Phenanthrenedihydrodiol-4-carboxylate => CO2 + H+ + Phenanthrene-3,4-diol (rxn16028, EC 1.3.-.-)